Reduced, HSD17B4 activity leads to Reduced, fatty acid beta oxidation
Key event relationship 1561, AOP-Wiki
Upstream event: Reduced, HSD17B4 activity
Downstream event: Reduced, fatty acid beta oxidation

Part of:
- NFE2/Nrf2 repression to steatosis (AOP 232)